Coenzyme A biosynthesis in Pseudomonas fluorescens (strain Pf0-1)

Class: Cofactor biosynthesis

Sub-pathway: CoA from (R)-pantothenate
Step 1 of 5: Type III pantothenate kinase, gene coaX (Pfl01_5095), UniProt Q3K5X2, EC 2.7.1.33
  (R)-pantothenate + ATP = (R)-4'-phosphopantothenate + ADP + H(+) [RHEA:16373]
  Cofactors: NH4(+), K(+)
  Location: Cytoplasm
  Evidence for the pathway: by sequence model
Step 4 of 5: Phosphopantetheine adenylyltransferase, gene coaD (Pfl01_5348), UniProt Q3K569, EC 2.7.7.3
  (R)-4'-phosphopantetheine + ATP + H(+) = 3'-dephospho-CoA + diphosphate [RHEA:19801]
  Cofactors: Mg(2+)
  Location: Cytoplasm
  Function: Reversibly transfers an adenylyl group from ATP to 4'-phosphopantetheine, yielding dephospho-CoA (dPCoA) and pyrophosphate.
  Evidence for the pathway: by sequence model
Step 5 of 5: Dephospho-CoA kinase, gene coaE (Pfl01_4823), UniProt Q3K6P4, EC 2.7.1.24
  3'-dephospho-CoA + ATP = ADP + CoA + H(+) [RHEA:18245]
  Location: Cytoplasm
  Function: Catalyzes the phosphorylation of the 3'-hydroxyl group of dephosphocoenzyme A to form coenzyme A.
  Evidence for the pathway: by sequence model
